ThiR regulon
Haloterrigena turkmenica DSM 5511, RegPrecise 3

Biological process: Thiamine transport; Thiamine biosynthesis
Effector: Thiamine phosphate
Regulator family: [Other]
Regulator locus tag: Htur_2542, Htur_1469
Regulog: ThiR - Halobacteriales
Regulator type: Transcription factor
Regulation mode: repressor
Size: 2 genes in 2 operons
Method: comparative genomics reconstruction; positions are relative to the first gene's start codon

Regulated operons:
Operon thiC
  Sites: ATATAACTCGATGATAC at -30 (score 4.6); ATACAACCTAGTTATCG at -17 (score 4.5)
  thiC (Htur_1332): Thiamin biosynthesis protein ThiC
Operon thi4
  Site: CTACCACCAAGTTGTAT at -15 (score 5.1)
  thi4 (Htur_1462): Thiazole biosynthetic enzyme Thi4
